tetrabutylammonium
Homo sapiens, Comparative Toxicogenomics Database, MeSH C009405

Interactions in context:
- tetrabutylammonium inhibits the reaction [SLC47A1 protein affects the uptake of Paraquat] (PMID 17495125)
- tetrabutylammonium inhibits the reaction [SLC47A1 protein results in increased uptake of 1-Methyl-4-phenylpyridinium] (PMID 22419765)
